Protein: cnb1
Species: Schizosaccharomyces pombe
Database: Gene Ontology annotations (PomBase)
Regulator gene: SPCC830.06, calcineurin regulatory subunit B

Activated targets (1):
- ppb1 (SPBP4H10.04), calcium-dependent serine/threonine protein phosphatase calcineurin catalytic subunit Ppb1: target of phosphatase activator activity, direct assay, PMID 15657058
